prickle1a (ZFIN:ZDB-GENE-030724-5)
GO-CAM causal activity model. Organism: Danio rerio.

Annotated activities:
- prickle1a acts causally upstream of or within neuron projection development [mutant phenotype: PMID 23324328]
- prickle1a acts causally upstream of or within neuron migration [genetic interaction: PMID 12874125]
- prickle1a acts causally upstream of or within neural retina development [mutant phenotype: PMID 23324328]
- prickle1a acts causally upstream of or within cell migration in hindbrain [mutant phenotype: PMID 17392791]
- prickle1a acts causally upstream of or within neural crest cell migration [mutant phenotype: PMID 30721665]
- prickle1a acts causally upstream of or within cell migration involved in gastrulation [mutant phenotype: PMID 12874125]
- prickle1a acts causally upstream of or within intrahepatic bile duct development [genetic interaction: PMID 21215262]
- prickle1a acts causally upstream of or within convergent extension involved in gastrulation [genetic interaction: PMID 18539122]
- prickle1a acts causally upstream of or within Wnt signaling pathway [genetic interaction: PMID 12874125]
- prickle1a acts causally upstream of or within determination of digestive tract left/right asymmetry [mutant phenotype: PMID 21215262]
- prickle1a acts causally upstream of or within heart looping [mutant phenotype: PMID 20843857]
- prickle1a acts causally upstream of or within establishment of mitotic spindle orientation [genetic interaction: PMID 24067530]
- prickle1a acts causally upstream of or within determination of liver left/right asymmetry [mutant phenotype: PMID 21215262]
- prickle1a acts causally upstream of or within Kupffer's vesicle development [mutant phenotype: PMID 20843857]
- prickle1a has protein binding; input vangl2 [physical interaction: PMID 24021482]